MetaCyc pathway: trimethylamine degradation

4 reactions in ModelSEED biochemistry, ordered through shared intermediates.

1. rxn03899 | N,N,N-trimethylamine,NADPH:oxygen oxidoreductase (N-oxide-forming) | NADH + O2 + (CH3)3N => H2O + NAD + (CH3)3NO | EC 1.14.13.148, 1.14.13.8
2. rxn01818 | Trimethylamine-N-oxide formaldehyde-lyase | H+ + (CH3)3NO => Formaldehyde + (CH3)2NH | EC 4.1.2.32
3. rxn23235 | dimethylamine monooxygenase (formaldehyde-forming) | NADPH + O2 + H+ + (CH3)2NH => H2O + NADP + Formaldehyde + Methanamine | EC 1.14.13.-, 1.14.13.238
4. rxn39508 | N,N,N-trimethylamine,NADPH:oxygen oxidoreductase (N-oxide-forming) | NADPH + O2 + (CH3)3N => H2O + NADP + (CH3)3NO | EC 1.14.13.148

Classes: Amine and Polyamine Degradation; Degradation/Utilization/Assimilation

Contained in: superpathway of trimethylamine degradation